szy-11 (WB:WBGene00077739)
GO-CAM causal activity model. Organism: Caenorhabditis elegans.

Annotated activities:
- WBGene00077739 acts causally upstream of or within centrosome duplication [genetic interaction: PMID 17446307]
- WBGene00077739 acts causally upstream of or within meiotic chromosome segregation [mutant phenotype: PMID 17446307]